Peptidoglycan biosynthesis in Nocardia farcinica (strain IFM 10152)

Class: Cell wall biogenesis

Member: D-alanine--D-alanine ligase, gene ddl (NFA_42050), UniProt Q5YRY7, EC 6.3.2.4
  2 D-alanine + ATP = D-alanyl-D-alanine + ADP + phosphate + H(+) [RHEA:11224]
  Cofactors: Mg(2+), Mn(2+)
  Location: Cytoplasm
  Function: Cell wall formation.
  Evidence for the pathway: by sequence model
Member: Phospho-N-acetylmuramoyl-pentapeptide-transferase, gene mraY (NFA_17630), UniProt Q5YYY2, EC 2.7.8.13
  UDP-N-acetyl-alpha-D-muramoyl-L-alanyl-gamma-D-glutamyl-meso-2,6-diaminopimeloyl-D-alanyl-D-alanine + di-trans,octa-cis-undecaprenyl phosphate = di-trans,octa-cis-undecaprenyl diphospho-N-acetyl-alpha-D-muramoyl-L-alanyl-D-glutamyl-meso-2,6-diaminopimeloyl-D-alanyl-D-alanine + UMP [RHEA:28386]
  Cofactors: Mg(2+)
  Location: Cell membrane; Multi-pass membrane protein
  Function: Catalyzes the initial step of the lipid cycle reactions in the biosynthesis of the cell wall peptidoglycan: transfers peptidoglycan precursor phospho-MurNAc-pentapeptide from UDP-MurNAc-pentapeptide onto the lipid carrier undecaprenyl phosphate, yielding undecaprenyl-pyrophosphoryl-MurNAc-pentapeptide, known as lipid I.
  Evidence for the pathway: by sequence model
Member: UDP-N-acetylglucosamine 1-carboxyvinyltransferase, gene murA (NFA_10690), UniProt Q5Z0X7, EC 2.5.1.7
  phosphoenolpyruvate + UDP-N-acetyl-alpha-D-glucosamine = UDP-N-acetyl-3-O-(1-carboxyvinyl)-alpha-D-glucosamine + phosphate [RHEA:18681]
  Location: Cytoplasm
  Function: Cell wall formation. Adds enolpyruvyl to UDP-N-acetylglucosamine.
  Evidence for the pathway: by sequence model
Member: UDP-N-acetylenolpyruvoylglucosamine reductase, gene murB (NFA_51970), UniProt Q5YP42, EC 1.3.1.98
  UDP-N-acetyl-alpha-D-muramate + NADP(+) = UDP-N-acetyl-3-O-(1-carboxyvinyl)-alpha-D-glucosamine + NADPH + H(+) [RHEA:12248]
  Cofactors: FAD
  Location: Cytoplasm
  Evidence for the pathway: by sequence model
Member: UDP-N-acetylmuramate--L-alanine ligase, gene murC (NFA_17670), UniProt Q5YYX8, EC 6.3.2.8
  UDP-N-acetyl-alpha-D-muramate + L-alanine + ATP = UDP-N-acetyl-alpha-D-muramoyl-L-alanine + ADP + phosphate + H(+) [RHEA:23372]
  Location: Cytoplasm
  Evidence for the pathway: by sequence model
Member: UDP-N-acetylmuramoylalanine--D-glutamate ligase, gene murD (NFA_17640), UniProt Q5YYY1, EC 6.3.2.9
  UDP-N-acetyl-alpha-D-muramoyl-L-alanine + D-glutamate + ATP = UDP-N-acetyl-alpha-D-muramoyl-L-alanyl-D-glutamate + ADP + phosphate + H(+) [RHEA:16429]
  Location: Cytoplasm
  Function: Cell wall formation. Catalyzes the addition of glutamate to the nucleotide precursor UDP-N-acetylmuramoyl-L-alanine (UMA).
  Evidence for the pathway: by sequence model
Member: UDP-N-acetylglucosamine--N-acetylmuramyl-(pentapeptide) pyrophosphoryl-undecaprenol N-acetylglucosamine transferase, gene murG (NFA_17660), UniProt Q5YYX9, EC 2.4.1.227
  di-trans,octa-cis-undecaprenyl diphospho-N-acetyl-alpha-D-muramoyl-L-alanyl-D-glutamyl-meso-2,6-diaminopimeloyl-D-alanyl-D-alanine + UDP-N-acetyl-alpha-D-glucosamine = di-trans,octa-cis-undecaprenyl diphospho-[N-acetyl-alpha-D-glucosaminyl-(1->4)]-N-acetyl-alpha-D-muramoyl-L-alanyl-D-glutamyl-meso-2,6-diaminopimeloyl-D-alanyl-D-alanine + UDP + H(+) [RHEA:31227]
  Location: Cell membrane; Peripheral membrane protein; Cytoplasmic side
  Function: Cell wall formation. Catalyzes the transfer of a GlcNAc subunit on undecaprenyl-pyrophosphoryl-MurNAc-pentapeptide (lipid intermediate I) to form undecaprenyl-pyrophosphoryl-MurNAc-(pentapeptide)GlcNAc (lipid intermediate II).
  Evidence for the pathway: by sequence model
